OptFlux repository model iRR1083: Pentose Phosphate Cycle
Organism: Salmonella enterica subsp. enterica serovar Typhimurium str. LT2
10 reactions and 16 genes.

1. glucose 6 phosphate dehydrogenase (G6PDHy), EC 1.1.1.49
   D Glucose 6 phosphate + NADP+ ⇌ 6 phospho D glucono 1 5 lactone + H + Nicotinamide adenine dinucleotide phosphate reduced  (cytosol)
   Genes: zwf [STM1886]

2. 6 phosphogluconolactonase (PGL), EC 3.1.1.31
   6 phospho D glucono 1 5 lactone + H2O → 6 Phospho D gluconate + H  (cytosol)
   Genes: ybhE [STM0785]

3. phosphogluconate dehydrogenase (PGDH), EC 1.1.1.44
   6 Phospho D gluconate + NADP+ → CO2 + Nicotinamide adenine dinucleotide phosphate reduced + D Ribulose 5 phosphate  (cytosol)
   Genes: gnd [STM2081]

4. ribulose 5 phosphate 3 epimerase (RPE), EC 5.1.3.1
   D Ribulose 5 phosphate ⇌ D Xylulose 5 phosphate  (cytosol)
   Genes: STM4080 or rpe [STM3483] or STM1617

5. transketolase (TKT1), EC 2.2.1.1
   alpha D Ribose 5 phosphate + D Xylulose 5 phosphate ⇌ Glyceraldehyde 3 phosphate + Sedoheptulose 7 phosphate  (cytosol)
   Genes: tktA [STM3076] or STM2341 or STM2340 or tktB [STM2474]

6. transaldolase (TAL), EC 2.2.1.2
   Glyceraldehyde 3 phosphate + Sedoheptulose 7 phosphate ⇌ D Erythrose 4 phosphate + D Fructose 6 phosphate  (cytosol)
   Genes: talB [STM0007] or talA [STM2473]

7. transketolase (TKT2), EC 2.2.1.1
   D Erythrose 4 phosphate + D Xylulose 5 phosphate ⇌ D Fructose 6 phosphate + Glyceraldehyde 3 phosphate  (cytosol)
   Genes: STM2340 or STM2341 or tktA [STM3076] or tktB [STM2474]

8. ribose 5 phosphate isomerase (RPI), EC 5.3.1.6
   alpha D Ribose 5 phosphate ⇌ D Ribulose 5 phosphate  (cytosol)
   Genes: rpiA [STM3063] or STM1933

9. phosphogluconate dehydratase (PGDHY), EC 4.2.1.12
   6 Phospho D gluconate → 2 Dehydro 3 deoxy D gluconate 6 phosphate + H2O  (cytosol)
   Genes: edd [STM1885]

10. 2 dehydro 3 deoxy phosphogluconate aldolase (EDA), EC 4.1.2.14
   2 Dehydro 3 deoxy D gluconate 6 phosphate → Glyceraldehyde 3 phosphate + Pyruvate  (cytosol)
   Genes: eda [STM1884]